Reactions and enzymes of one metabolic pathway
- no enzyme assigned; nitric-oxide synthase (flavodoxin) (EC 1.14.14.47) [Bacillus subtilis subsp. subtilis str. 168 nos]: 2 Nomega-hydroxy-L-arginine + reduced flavodoxin + 2 O2 = 2 L-citrulline + 2 nitric oxide + oxidized flavodoxin + 2 H2O
   note: natural substrates, generic
   ids: MetaCyc RXN-13567; BRENDA BR50159
- no enzyme assigned; nitric-oxide synthase (flavodoxin) (EC 1.14.14.47) [Bacillus subtilis subsp. subtilis str. 168 nos]: 2 L-arginine + 2 reduced flavodoxin + 2 O2 = 2 Nomega-hydroxy-L-arginine + 2 oxidized flavodoxin + 2 H2O
   note: natural substrates, generic
   ids: MetaCyc RXN-13566; BRENDA BR52113
Gene names in square brackets are Swiss-Prot proteins with that EC number.

Pathway: nitric oxide biosynthesis III (bacteria) (MetaCyc pathway; reactions matched in BKMS-react)